MNXR104605: Steryl-sulfatase

Reaction: H(+) (MNXM1) + sulfate (MNXM58) + 3beta-hydroxyandrost-5-en-17-one (MNXM731293) = dehydroepiandrosterone 3-sulfate (MNXM736990) + H2O (WATER)
Mass and charge balanced.
Compounds:
- H(+) (MNXM1; mnx:PROTON), H, charge 1, SMILES [H+]
- sulfate (MNXM58; chebi:16189), O4S, charge -2, SMILES O=S(=O)([O-])[O-]
- 3beta-hydroxyandrost-5-en-17-one (MNXM731293; chebi:28689), C19H28O2, charge 0, SMILES C[C@]12CC[C@H](O)CC1=CC[C@@H]1[C@@H]2CC[C@]2(C)C(=O)CC[C@@H]12
- dehydroepiandrosterone 3-sulfate (MNXM736990; chebi:57905), C19H27O5S, charge -1, SMILES C[C@]12CC[C@H](OS(=O)(=O)[O-])CC1=CC[C@@H]1[C@@H]2CC[C@]2(C)C(=O)CC[C@@H]12
- H2O (WATER; mnx:WATER), H2O, charge 0, SMILES [H]O[H]
EC numbers: 3.1.6.2 (steryl-sulfatase)

The same reaction in each source database:
- BiGG STS1 (Steryl-sulfatase): H+ + Sulfate + Dehydroepiandrosterone = H2O H2O + Dehydroepiandrosterone sulfate
- BiGG STS1r (Steryl-sulfatase): H+ + Dehydroepiandrosterone + Sulfate = H2O H2O + Dehydroepiandrosterone sulfate
- KEGG R03404 (3beta-hydroxyandrost-5-en-17-one 3-sulfate sulfohydrolase): Dehydroepiandrosterone sulfate + H2O <=> Dehydroepiandrosterone + Sulfate
- MetaCyc STERYL-SULFATASE-RXN: 3-beta-hydroxyandrost-5-en-17-one 3-sulfate + H2O => 3-beta-hydroxyandrost-5-en-17-one + sulfate + H+
- Rhea 19873: dehydroepiandrosterone 3-sulfate + H2O = 3beta-hydroxyandrost-5-en-17-one + sulfate + H(+)
- ModelSEED rxn02444 (3beta-Hydroxyandrost-5-en-17-one 3-sulfate sulfohydrolase; R03404): H2O + Dehydroepiandrosterone sulfate = Sulfate + H+ + DHA
- ModelSEED rxn27223 (3-beta-hydroxysteroid sulfate sulfatase; STERYL-SULFATASE-RXN.c; arylsulfatase; arylsulfatase C; dehydroepiandrosterone sulfatase; dehydroepiandrosterone sulfate sulfatase; phenolic steroid sulfatase; pregnenolone sulfatase; steroid 3-sulfatase; steroid sulfatase; steroid sulfate sulfohydrolase; sterol sulfatase; steryl-sulfatase; steryl-sulfate sulfohydrolase): H2O + 3-beta-hydroxyandrost-5-en-17-one 3-sulfate = Sulfate + H+ + DHA
- VMH STS1: Water + 3beta-hydroxyandrost-5-en-17-one 3-sulfate(1-) => h + 3beta-hydroxyandrost-5-en-17-one + sulfate
- VMH STS1r: Water + 3beta-hydroxyandrost-5-en-17-one 3-sulfate(1-) => h + 3beta-hydroxyandrost-5-en-17-one + sulfate
